Reaction: 1-Methylpyrrolinium <=> Tropinone
KEGG reaction R08431

Equation
1-Methylpyrrolinium <=> Tropinone

Compounds
  Tropinone (C00783, C8H13NO)
  1-Methylpyrrolinium (C06178, C5H10N)

Substrate-product pairs
  Tropinone / 1-Methylpyrrolinium (RC02185)

Comment
  multi-step reaction
  incomplete reaction
